Pathway figure: Proposed mechanistic model of CXCL1-induced atrial fibrosis
Paper: CXCL1 Promotes Fibrotic Remodeling in Atrial Fibrillation via Activation of TXNDC5 and Endoplasmic Reticulum Stress. Ran Yin, et al. Cardiovasc Ther. 2025;2025(NA). PMC12585787, F7
Candidate Homo sapiens genes, from OCR of the figure and alias matching: ATF6, CXCR2, TXNDC5

Caption: Proposed mechanistic model of CXCL1-induced atrial fibrosis. Schematic illustration of the pathway through which CXCL1 promotes atrial fibrosis via ERS activation and upregulation of TXNDC5. Activation of ATF6 leads to nuclear transcription of TXNDC5, enhancing collagen folding and secretion, thereby contributing to atrial remodeling and increased susceptibility to atrial fibrillation
